# Stat6 (signal transducer and activator of transcription 6)

Organism: Mus musculus
Source: PhosphoSitePlus regulatory sites

Modified sites with a known effect (4):
- R27 methylation: VDFPQRLrHLLADWL | domain STAT_int | function: molecular association, regulation; intracellular localization; phosphorylation | other binding: DNA (induced) | PMID 15153491
- K383 acetylation: TESVTEEkCAVLFST | function: acetylation; activity, inhibited | process: transcription, altered; transcription, inhibited | other binding: DNA (disrupted) | note: Trim24-mediated Stat6 K383 acetylation disrupts  Stat6?DNA association and inhibits M2 macrophage M2 polarization.; TRIM24 regulated STAT6-induced GATA3 expression through regulating the acetylation of STAT6 | PMID 31554795; 37827979
- Y641 phosphorylation: MGKDGRGyVSTTIKM | function: protein degradation; intracellular localization | process: cell differentiation, induced; transcription, induced; transcription, altered; signaling pathway regulation | PMID 12244176; 33504618; 33736980; 34795444; 36057627
- T645 phosphorylation: GRGYVSTtIKMTVER | process: apoptosis, inhibited; cell motility, inhibited; transcription, inhibited | note: reduce TNF alpha production and tubular cell death | PMID 33934104

Protein type: DNA-binding; Transcription factor
UniProt: P52633
